MNXR144344: reaction in the MetaNetX namespace

Reaction: NADH + ubiquinone-1 = ubiquinol-2 + NAD(+)
Not balanced or not checked.
EC numbers: 1.6.5.11 (Transferred entry: 1.6.5.9)

The same reaction in each source database:
- SABIO-RK 11397: NADH + H+ + Ubiquinone-1 = NAD+ + Ubiquinol
